Relations of Homo sapiens S(8)-(3-methylbutanoyl)dihydrolipoamide in Recon X, through Pathway Commons
Pathway Commons derived these pairs by rule from the database's reactions. Any PMIDs belong to those reactions, and may not test the pair.

S(8)-(3-methylbutanoyl)dihydrolipoamide is produced from 4-methyl-2-oxopentanoate [PMID 11839747, 12387880, 15576032]; lipoamide [PMID 11839747, 12387880, 15576032].
S(8)-(3-methylbutanoyl)dihydrolipoamide is used to produce dihydrolipoamide [PMID 1943690]; isovaleryl-CoA(4-) [PMID 1943690].
S(8)-(3-methylbutanoyl)dihydrolipoamide reacts with coenzyme A(4-) [PMID 1943690].